Catechol O-methyltransferase (gene COMT, UniProt A7MBI7, BMDBP00421)

Organism: Bos taurus
Type: enzyme
EC: 2.1.1.6
General function: Involved in catechol O-methyltransferase activity
Specific function: Catalyzes the O-methylation, and thereby the inactivation, of catecholamine neurotransmitters and catechol hormones. Also shortens the biological half-lives of certain neuroactive drugs, like L-DOPA, alpha-methyl DOPA and isoproterenol (By similarity).

Reactions:
Norepinephrine + Guaiacol => Normetanephrine + Pyrocatechol
Epinephrine + Guaiacol => Metanephrine + Pyrocatechol
3,4-Dihydroxyphenylglycol + Guaiacol => Vanylglycol + Pyrocatechol
3,4-Dihydroxymandelic acid + Guaiacol => Vanillylmandelic acid + Pyrocatechol
Dopamine + Guaiacol => 3-Methoxytyramine + Pyrocatechol
3,4-Dihydroxybenzeneacetic acid + Guaiacol => Homovanillic acid + Pyrocatechol
S-Adenosylmethionine + 2-Hydroxyestrone => 2-Methoxyestrone + S-Adenosylhomocysteine

Associated metabolites:
Magnesium; S-Adenosylhomocysteine; Pyrocatechol; S-Adenosylmethionine; Guaiacol

Pathways:
Estrone Metabolism (SMP0087272); Tyrosine Metabolism (SMP0087235)